# Icam4
Organism: Mus musculus
Protein name: Intercellular adhesion molecule 4

Receptors in cell-cell communication lists:
Itgav (Integrin alpha-V): listed by Cain 2020, CellTalkDB, ConnectomeDB2025, LIANA mouse consensus, NicheNet v1, OmniPath ligrecextra, Skelly 2018; inferred from the human pair; stimulation; PMID 11435317, 14551135, 15355350
Itga2b (Integrin alpha-IIb): listed by Cain 2020, ConnectomeDB2025, LIANA mouse consensus, NicheNet v1, OmniPath ligrecextra, Skelly 2018; inferred from the human pair; stimulation; PMID 15355350
Itgal (Integrin alpha-L): listed by Cain 2020, ConnectomeDB2025, LIANA mouse consensus, NicheNet v1, OmniPath ligrecextra, Skelly 2018; inferred from the human pair; stimulation; PMID 15355350, 10846180
Itgam (Integrin alpha-M): listed by Cain 2020, CellTalkDB, ConnectomeDB2025, LIANA mouse consensus, NicheNet v1, Skelly 2018; inferred from the human pair; PMID 12694184, 10846180, 15355350
Itgb1 (Integrin beta-1): listed by Cain 2020, ConnectomeDB2025, LIANA mouse consensus, NicheNet v1, OmniPath ligrecextra, Skelly 2018; inferred from the human pair; predicted; PMID 11435317, 16189514
Itgb3 (Integrin beta-3): listed by Cain 2020, ConnectomeDB2025, LIANA mouse consensus, NicheNet v1, OmniPath ligrecextra, Skelly 2018; inferred from the human pair; stimulation; PMID 15355350
Itga4 (Integrin alpha-4): listed by Cain 2020, ConnectomeDB2025, LIANA mouse consensus, NicheNet v1, Skelly 2018; inferred from the human pair; predicted; PMID 11435317
Itgb2 (Integrin beta-2): listed by Cain 2020, ConnectomeDB2025, LIANA mouse consensus, NicheNet v1, Skelly 2018; inferred from the human pair; PMID 10846180, 15355350, 16985175
Rhag (Ammonium transporter Rh type A): listed by Baccin 2020, Cain 2020, LIANA mouse consensus, OmniPath ligrecextra, Skelly 2018; membrane ligand; curators' verdict: correct; PMID 8563755, 16189514
D3YYP8: listed by OmniPath ligrecextra; stimulation; PMID 10846180, 16985175, 16189514, 15355350
E9Q604: listed by OmniPath ligrecextra; stimulation; PMID 10846180, 15355350
Itga2b+Itgb3: listed by Baccin 2020; membrane ligand; curators' verdict: correct; PMID 16988024
Itga4+Itgb1: listed by Baccin 2020; membrane ligand; curators' verdict: correct; PMID 16988024
Itgav+Itgb3: listed by Baccin 2020; membrane ligand; curators' verdict: correct; PMID 16988024
Itgax (Integrin alpha-X): listed by ConnectomeDB2025; inferred from the human pair; PMID 16985175
Itgb5 (Integrin beta-5): listed by ConnectomeDB2025; inferred from the human pair; PMID 11435317
Q3U1U4: listed by OmniPath ligrecextra; stimulation; PMID 10846180, 15355350
Q792F9: listed by OmniPath ligrecextra; PMID 11435317